A KEGG module

## Reaction steps
(1) Oxaloacetate + Propanoyl-CoA => 2-Methylcitrate. 2-Methylcitrate + CoA <=> Propanoyl-CoA + Oxaloacetate + H2O (R00931, EC 2.3.3.5); catalysed by 2-methylcitrate synthase (prpC, K01659). Genes: E. coli prpC.
(2) 2-Methylcitrate => 2-Methyl-trans-aconitate. 2-Methylcitrate <=> 2-Methyl-trans-aconitate + H2O (R11263, EC 4.2.1.117); catalysed by 2-methylcitrate dehydratase (2-methyl-trans-aconitate forming) (acnD, K20455).
(3) 2-Methyl-trans-aconitate => (Z)-But-2-ene-1,2,3-tricarboxylate. 2-Methyl-trans-aconitate <=> (Z)-But-2-ene-1,2,3-tricarboxylate (R11264, EC 5.3.3.-); catalysed by 2-methylaconitate isomerase (prpF, K09788).
* Alternative to steps 2-3: 2-Methylcitrate => (Z)-But-2-ene-1,2,3-tricarboxylate. 2-Methylcitrate <=> (Z)-But-2-ene-1,2,3-tricarboxylate + H2O (R04424, EC 4.2.1.79); catalysed by 2-methylcitrate dehydratase (prpD, K01720). Genes: budding yeast PDH1; E. coli prpD.
(4) (Z)-But-2-ene-1,2,3-tricarboxylate => (2S,3R)-3-Hydroxybutane-1,2,3-tricarboxylate. (2S,3R)-3-Hydroxybutane-1,2,3-tricarboxylate <=> (Z)-But-2-ene-1,2,3-tricarboxylate + H2O (R04425, EC 4.2.1.99); catalysed by aconitate hydratase 2 / 2-methylisocitrate dehydratase (acnB, K01682), aconitate hydratase A / 2-methylisocitrate dehydratase (acnA, K27802). Genes: E. coli acnB, acnA.
(5) (2S,3R)-3-Hydroxybutane-1,2,3-tricarboxylate => Succinate. (2S,3R)-3-Hydroxybutane-1,2,3-tricarboxylate <=> Pyruvate + Succinate (R00409, EC 4.1.3.30); catalysed by isocitrate/methylisocitrate lyase (ICL, aceA, K01637), methylisocitrate lyase (prpB, K03417). Genes: budding yeast ICL1, ICL2; Arabidopsis ICL; E. coli aceA, prpB.
(6) Succinate => Fumarate. Quinone + Succinate <=> Hydroquinone + Fumarate (R02164, EC 1.3.5.1); catalysed by succinate dehydrogenase flavoprotein subunit (sdhA, frdA, K00239), succinate dehydrogenase iron-sulfur subunit (sdhB, frdB, K00240), succinate dehydrogenase cytochrome b subunit (sdhC, frdC, K00241), succinate dehydrogenase membrane anchor subunit (sdhD, frdD, K00242), succinate dehydrogenase flavoprotein subunit (frdA, K00244), succinate dehydrogenase iron-sulfur subunit (frdB, K00245), succinate dehydrogenase subunit C (frdC, K00246), succinate dehydrogenase subunit D (frdD, K00247), succinate dehydrogenase subunit D (sdhD, frdD, K18859), succinate dehydrogenase subunit D (sdhD, frdD, K18860). Genes: E. coli sdhA, sdhB, sdhC, sdhD, frdA, frdB, frdC, frdD.
(7) Fumarate => (S)-Malate. (S)-Malate <=> Fumarate + H2O (R01082, EC 4.2.1.2); catalysed by fumarate hydratase, class I (fumA, fumB, K01676), fumarate hydratase subunit alpha (fumA, K01677), fumarate hydratase subunit beta (fumB, K01678), fumarate hydratase, class II (fumC, FH, K01679). Genes: human FH; budding yeast FUM1; Arabidopsis FUM1, FUM2; E. coli fumA, fumB, fumC.
(8) (S)-Malate => Oxaloacetate. (S)-Malate + NAD+ <=> Oxaloacetate + NADH + H+ (R00342, EC 1.1.1.299, 1.1.1.37); catalysed by malate dehydrogenase (mdh, K00024). Genes: E. coli mdh. Alternatively: (S)-Malate + Quinone <=> Oxaloacetate + Hydroquinone (R00361, EC 1.1.5.4); catalysed by malate dehydrogenase (quinone) (mqo, K00116). Genes: E. coli mqo.

## Required orthologs, block by block
(1) 2-methylcitrate synthase (prpC, K01659)
(2) 2-methylcitrate dehydratase (prpD, K01720) or [2-methylcitrate dehydratase (2-methyl-trans-aconitate forming) (acnD, K20455), then 2-methylaconitate isomerase (prpF, K09788)]
(3) aconitate hydratase 2 / 2-methylisocitrate dehydratase (acnB, K01682) or aconitate hydratase A / 2-methylisocitrate dehydratase (acnA, K27802)
(4) methylisocitrate lyase (prpB, K03417) or isocitrate/methylisocitrate lyase (ICL, aceA, K01637)
(5) [complex of succinate dehydrogenase flavoprotein subunit (sdhA, frdA, K00239) + succinate dehydrogenase iron-sulfur subunit (sdhB, frdB, K00240) + succinate dehydrogenase cytochrome b subunit (sdhC, frdC, K00241) + optionally [succinate dehydrogenase membrane anchor subunit (sdhD, frdD, K00242) or succinate dehydrogenase subunit D (sdhD, frdD, K18859) or succinate dehydrogenase subunit D (sdhD, frdD, K18860)]] or [complex of succinate dehydrogenase flavoprotein subunit (frdA, K00244) + succinate dehydrogenase iron-sulfur subunit (frdB, K00245) + succinate dehydrogenase subunit C (frdC, K00246) + optionally succinate dehydrogenase subunit D (frdD, K00247)]
(6) fumarate hydratase, class I (fumA, fumB, K01676) or fumarate hydratase, class II (fumC, FH, K01679) or [complex of fumarate hydratase subunit alpha (fumA, K01677) + fumarate hydratase subunit beta (fumB, K01678)]
(7) malate dehydrogenase (mdh, K00024) or malate dehydrogenase (quinone) (mqo, K00116)

## Logical definition
K01659 (K01720,(K20455 K09788)) (K01682,K27802) (K03417,K01637) ((K00239+K00240+K00241-(K00242,K18859,K18860)),(K00244+K00245+K00246-K00247)) (K01676,K01679,K01677+K01678) (K00024,K00116)

## Organisms with the complete set
* 2816 genomes: Bacteria 2758, Archaea 52, Other 6
* Including Escherichia coli K-12 MG1655, Bacillus subtilis subsp. subtilis 168

The module described above: Methylcitrate cycle
KEGG module M00982
Class: Pathway modules > Carbohydrate metabolism > Other carbohydrate metabolism

## Pathways
* Citrate cycle (TCA cycle) (map00020)
* Propanoate metabolism (map00640)
* Metabolic pathways (map01100)
* Microbial metabolism in diverse environments (map01120)
* Carbon metabolism (map01200)

## References
* Dolan SK et al. Loving the poison: the methylcitrate cycle and bacterial pathogenesis. Microbiology (Reading) 164:251-259 (2018) doi:10.1099/mic.0.000604
* Upton AM and McKinney JD. Role of the methylcitrate cycle in propionate metabolism and detoxification in Mycobacterium smegmatis. Microbiology (Reading) 153:3973-3982 (2007) doi:10.1099/mic.0.2007/011726-0
